pathway: Aminobenzoate degradation

ModelSEED model template for core metabolism, version 6. Each reaction is followed by the functional roles that bring it into a model.

(S)-3-Hydroxybutyryl-CoA => H2O + Crotonyl-CoA (rxn02167; conditional)
  requires: Enoyl-CoA hydratase (EC 4.2.1.17) OR Enoyl-CoA hydratase (EC 4.2.1.17) => degradation of branched-chain amino acids and alpha-keto acids OR Enoyl-CoA hydratase